Ortholog: Betachrysovirus putative coat protein
KEGG ortholog K27012
Symbol: s2gp1
